SAW1 (SGD:S000000025)
GO-CAM causal activity model. Organism: Saccharomyces cerevisiae S288C.

Annotated activities:
- SAW1 has 3'-flap-structured DNA binding [PMID 23299942]
- SAW1 has 5'-flap-structured DNA binding [PMID 23299942]
- SAW1 has Y-form DNA binding [PMID 23299942]
- SAW1 has bubble DNA binding [PMID 23299942]
- SAW1 acts in double-strand break repair via single-strand annealing, removal of nonhomologous ends [PMID 18471978]
Other statements:
- SAW1 (located in nucleus) [PMID 14562095]